Category: F;N;S
Organism: Homo sapiens
Source: CancerGeneCensus, mutation type

Members (5):
1. ARID2, CASP8, FANCE, GATA3, RECQL4